MNXR145387: L amino acid ligase ala asn

Reaction: L-alanine + L-asparagine + ATP = ADP + Ala Asn + phosphate
Not balanced or not checked.

The same reaction in each source database:
- BiGG LAAL39 (L amino acid ligase ala asn): ADP C10H12N5O10P2 + H+ + Phosphate + Ala Asn C7H13N3O4 = L-Alanine + L-Asparagine + ATP C10H12N5O13P3
